Organism: Homo sapiens
Source: CollecTRI
Content: signed transcription factor to target gene interactions collected from curated and text-mined resources

Activated targets (4):
- CD5L (CD5 molecule like): GEREDB; PMID 16127159
- FCER2 (Fc epsilon receptor II): ExTRI, GEREDB; PMID 21057087
- IL4 (interleukin 4): ExTRI, TRRUST; PMID 16647686
- MMP12 (matrix metallopeptidase 12): GEREDB; PMID 16127159

Targets with no sign in the literature, counted as activated by default (6):
- SPI1 (Spi-1 proto-oncogene): ExTRI; PMID 16887979
- PREB (prolactin regulatory element binding): ExTRI; PMID 16887979
- FCER1G (Fc epsilon receptor Ig): ExTRI; PMID 21057087
- PRF1 (perforin 1): ExTRI; PMID 20096607
- TFAP2A (transcription factor AP-2 alpha): ExTRI; PMID 8388865
- ADM (adrenomedullin): ExTRI; PMID 8388865

Transcription factor: SPIC (Spi-C transcription factor)
